Organism: Homo sapiens
Source: UniProt location, location

Members (200):
ABITRAM, ACIN1, AFF2, AKAP17A, AKAP8L, ALKBH5, ALYREF, APBB1, APEX1, ARGLU1, ARL6IP4, ASCC1, ASCC2, ASCC3, ATF4, ATOH8, ATXN2L, BANP, BCLAF1, CASC3, CBLL1, CBX4, CBY1, CCNL1, CCNL2, CDC40, CDC5L, CDK12, CDK13, CHTOP, CIR1, CLK2, CLK3, COP1, CPSF6, CRNKL1, CSNK1A1, CTR9, CWC22, CXXC1, DAZAP2, DDX39B, DDX42, DDX46, DDX5, DGKQ, DHX36, DUSP11, DYRK1A, DYRK3
DZIP1, EAF1, EAF2, EIF4A3, EIF4E, EIF4ENIF1, ELL, EPAS1, FAM76B, FTO, FYTTD1, GATAD2A, GATAD2B, GLIS2, GPATCH2, HABP4, HIF1A, HIF3A, HIPK1, HNRNPU, INPPL1, KMT2E, LUC7L2, LUC7L3, MAGOH, MAML1, MAML2, MAML3, MBD1, MECOM, MEOX2, METTL3, MSL1, MTREX, NEK6, NOC3L, NONO, NRDE2, NSRP1, NUGGC, NXF1, NXT1, OGG1, PABPN1, PATL1, PHF5A, PIAS1, PIAS2, PIAS3, PIN1
PIP5K1A, PLRG1, PNISR, PNN, POLDIP3, POU4F2, PPIG, PPIH, PPP1CC, PPP1R8, PQBP1, PRPF18, PRPF3, PRPF31, PRPF4, PRPF40A, PRPF40B, PRPF6, PRPF8, PSKH1, PSME4, PSPC1, PYHIN1, RBM11, RBM15, RBM15B, RBM25, RBM27, RBM39, RBM4, RBM8A, RCHY1, RING1, RNF113A, RNF34, RNPS1, RREB1, RSRC1, SAP18, SARNP, SART3, SCNM1, SDCBP2, SEL1L2, SETD1A, SETD1B, SF3A1, SF3A3, SF3B1, SF3B2
SFPQ, SGO1, SLU7, SMC6, SMNDC1, SMU1, SNRNP70, SON, SOX2, SPOP, SRP54, SRPK2, SRRM1, SRRM2, SRSF1, SRSF10, SRSF2, SRSF3, SRSF4, SRSF6, SRY, SUMO1, TCIM, TENM1, THOC1, THOC2, THOC3, THOC6, THOC7, THRAP3, TIMM50, TOE1, TRIM22, TRIM69, TUT1, U2AF1, U2AF1L4, USH1G, VIRMA, WAC, WBP4, WTAP, YLPM1, YTHDC1, ZC3H11A, ZC3H13, ZC3H14, ZNF106, ZNF638, ZNF830

Category: Nucleus speckle